glyoxylate cycle

Organism: Saccharomyces cerevisiae S288C
Source: YeastCyc 27.5

Reaction steps:
1. cis-aconitate + H2O <=> D-threo-isocitrate (EC 4.2.1.3; ACONITATEHYDR-RXN)
   enzyme: aconitate hydratase, encoded by ACO1 (YLR304C), ACO2 (YJL200C)
   follows step 6
2. D-threo-isocitrate => glyoxylate + succinate (EC 4.1.3.1; ISOCIT-CLEAV-RXN)
   enzyme: isocitrate lyase, encoded by ICL1 (YER065C)
3. acetyl-CoA + H2O + glyoxylate => H+ + (S)-malate + coenzyme A (EC 2.3.3.9; MALSYN-RXN)
   enzyme: malate synthase, encoded by MLS1 (YNL117W); evidence: experimental, PMID 1454530
   enzyme: malate synthase, encoded by DAL7 (YIR031C); evidence: experimental, PMID 8462696
4. (S)-malate + NAD+ <=> oxaloacetate + NADH + H+ (EC 1.1.1.37; MALATE-DEH-RXN)
   enzyme: peroxisome malate dehydrogenase, encoded by MDH3 (YDL078C)
   enzyme: mitochondrial malate dehydrogenase, encoded by MDH1 (YKL085W)
   enzyme: cytosolic malate dehydrogenase, encoded by MDH2 (YOL126C)
5. oxaloacetate + acetyl-CoA + H2O => H+ + citrate + coenzyme A (EC 2.3.3.3, 2.3.3.16, 2.3.3.1; CITSYN-RXN)
   enzyme: citrate synthase, encoded by CIT2 (YCR005C), CIT3 (YPR001W), CIT1 (YNR001C)
6. citrate <=> cis-aconitate + H2O (EC 4.2.1.3; ACONITATEDEHYDR-RXN)
   enzyme: aconitate hydratase, encoded by ACO1 (YLR304C), ACO2 (YJL200C)

Genes (11): ACO1, ACO2, ICL1, MLS1, DAL7, MDH3, MDH1, MDH2, CIT2, CIT3, CIT1

Identifier: GLYOXYLATE-BYPASS
Synonyms: glyoxylate bypass; glyoxylate shunt
Pathway class: Generation of Precursor Metabolites and Energy
Linked pathways: oxaloacetate -> gluconeogenesis; glyoxylate -> glycine biosynthesis from glyoxylate
Evidence: computational, experimental
References: PMID 12455685, 15975908, 11452311

Summary:
The glyoxylate cycle, also called the glyoxylate shunt, is present in fungi, plants, and bacteria, but not in mammals. The cycle is essential for growth on two-carbon compounds such as ethanol and acetate, and plays an anaplerotic role in the provision of precursors for biosynthesis. The glyoxylate cycle is comprised of many of the same reactions as the TCA cycle, but it does not include the two decarboxylation reactions. As a result, two-carbon substrates, which enter the cycle as acetyl-CoA, can be converted to four-carbon compounds, which in turn can be further metabolized to create sugars and other essential organic compounds. 

Although several of the reactions of the glyoxylate and TCA cycle are identical, many of them are catalyzed by different isozymes in different cellular compartments. The glyoxylate cycle occurs in the peroxisome and cytoplasm, while the TCA cycle occurs in the mitochondria. Utilization of two-carbon compounds by yeast also requires the TCA cycle and gluconeogenesis, which are coordinately regulated with the glyoxylate cycle. The succinate provided by the glyoxylate cycle enters the TCA cycle where it is converted to malate; malate then reenters the cytoplasm where it is converted to oxaloacetate and eventually to glucose via gluconeogenesis.

The key enzymes of the glyoxylate cycle, isocitrate lyase and malate synthase, as well as malate dehydrogenase, are regulated in yeast in response to the carbon source of the growth medium. Synthesis of these enzymes is repressed in cells grown on glucose and derepressed in media lacking glucose (as reported in [PMID 5345986].

Although S. cerevisiae is rarely found in human hosts, phagocytosis of S. cerevisiae by mammalian macrophages results in the induction of genes encoding glyoxylate cycle enzymes; this is thought to be a response to the nutrient-poor environment of the phagolysosome [PMID 12455685, 11452311].
